Pyrrolysine (cpd14859) in ModelSEED biochemistry

formula C12H21N3O3, charge 0, mass 255.0; SMILES C[C@@H]1CC=N[C@H]1C(=O)NCCCC[C@H]([NH3+])C(=O)[O-]; InChIKey ZFOMKMMPBOQKMC-KXUCPTDWSA-N

Synonyms: (2S)-2-amino-6-[(2R,3R)-3-methyl-3,4-dihydro-2H-pyrrol-2-ylcarbonyl]aminohexanoic acid; (2S)-2-azaniumyl-6-({[(2R,3R)-3-methyl-3,4-dihydro-2H-pyrrol-2-yl]carbonyl}amino)hexanoate; N6-((2R,3R)-3-methyl-3,4-dihydro-2H-pyrrol-2-ylcarbonyl)-L-lysine; N6-(4-methyl-1,2-didehydropyrrolidine-5-carboxyl)-L-lysine; L-Pyrrolysine; L-pyrrolysine; N6-(4-methyl-delta-1-pyrroline-5-carboxyl)-L-lysine; pyrrolys

KEGG C16138; MetaCyc CPD-3321; ChEBI 58499

Formed in:
- (2R,3R)-3-methylglutamyl-5-semialdehyde-N6-lysine <=> H2O + H+ + Pyrrolysine (rxn23371)
- NAD + (2R,3R)-3-methylornithinyl-N6-lysine <=> NADH + NH3 + 2 H+ + Pyrrolysine (rxn47287)
Consumed in:
- ATP + Pyrrolysine + tRNA(Pyl) <=> PPi + AMP + L-Pyrrolysyl-tRNA(Pyl) (rxn14187, EC 6.1.1.26)
- ATP + Pyrrolysine + PYL-tRNA <=> PPi + AMP + H+ + Charged-PYL-tRNAs (rxn18997, EC 6.1.1.26)